Left side:
- gibberellin A53 [gibberellin A53(2−)]: CHEBI:143954; formula C20H26O5, charge -2; SMILES C=C1C[C@]23C[C@@]1(O)CC[C@H]2[C@]1(C)CCC[C@@](C)(C(=O)[O-])[C@H]1[C@@H]3C(=O)[O-]
- 2-oxoglutarate [2-oxoglutarate(2−)]: CHEBI:16810; formula C5H4O5, charge -2; SMILES O=C([O-])CCC(=O)C(=O)[O-]
- O2 [dioxygen]: CHEBI:15379; formula O2, charge 0; SMILES O=O
Right side:
- gibberellin A44 [gibberellin A44 (2−) (diacid form)]: CHEBI:143955; formula C20H26O6, charge -2; SMILES C=C1C[C@]23C[C@@]1(O)CC[C@H]2[C@]1(CO)CCC[C@@](C)(C(=O)[O-])[C@H]1[C@@H]3C(=O)[O-]
- succinate [succinate(2−)]: CHEBI:30031; formula C4H4O4, charge -2; SMILES O=C([O-])CCC(=O)[O-]
- CO2 [carbon dioxide]: CHEBI:16526; formula CO2, charge 0; SMILES O=C=O
Reaction SMILES (left to right): [H][C@@]12CC[C@]3(O)C[C@]1(CC3=C)[C@@H](C(=O)[O-])[C@@]1([H])[C@@]2(C)CCC[C@@]1(C)C(=O)[O-].O=C([O-])CCC(=O)C(=O)[O-].O=O>>[H][C@@]12CC[C@]3(O)C[C@]1(CC3=C)[C@@H](C(=O)[O-])[C@@]1([H])[C@@]2(CO)CCC[C@@]1(C)C(=O)[O-].O=C([O-])CCC(=O)[O-].O=C=O
Status: approved, chemically balanced.

Enzymes curated in Swiss-Prot (2 proteins, 1 organisms):
- Arabidopsis thaliana (Mouse-ear cress): GA20OX1, Gibberellin 20 oxidase 1 (Q39110; physiological direction left-to-right; experimental; PMID:7630935); GA20OX2, Gibberellin 20 oxidase 2 (Q39111; physiological direction left-to-right; experimental; PMID:7630935)

Literature: PMID:7765793, PMID:7630935

These participants make up RHEA:60800: gibberellin A53 + 2-oxoglutarate + O2 = gibberellin A44 + succinate + CO2
Gene Ontology function: GO:0045544 gibberellin 20-oxidase activity
Cross-references: MetaCyc RXN1F-167; KEGG R05097
Comment: Published in: Lange, T., Schweimer, A., Ward, D.A., Hedden, P., Graebe, J.E. (1994) Separation and characterisation of three 2-oxoglutarate-dependent dioxygenases from Cucurbita maxima L. endosperm involved in gibberellin biosynthesis. Planta, 195: 98-107. doi.org/10.1007/BF00206297 RHEA:60800 part of RHEA:60792 RHEA:60800 part of RHEA:60796
